Organism: Bacillales
Source: RegPrecise 3
Regulator type: Transcription factor
Regulation mode: activator
Genomes: Bacillus clausii KSM-K16 (3 genes); Bacillus subtilis subsp. subtilis str. 168 (3 genes); Bacillus cereus ATCC 14579 (4 genes); Bacillus licheniformis DSM 13 (2 genes); Paenibacillus sp. JDR-2 (4 genes); Bacillus amyloliquefaciens FZB42 (3 genes)
Most common sites: TTTGTTAT-(0)-CTTGCTAT, AGCAAGAT-(0)-AACAAAAT, TTTGTAAT-(0)-CTTGCTCT, TTTTCTAT-(0)-TTTGTGAT, TTTGTCTT-(0)-CTTGCTGT, TTTcGtaA-(0)-TCTTGCgc

Regulated gene orthologs, most conserved first:
- adaA (Methylphosphotriester-DNA alkyltransferase / Transcriptional regulator of adaptative response to DNA alkylation, AraC/XylS family): 6 of 6 genomes (ABC3153, BSU01810, BC3740, BLi02836, Pjdr2_5363, RBAM_037970)
- adaB (Methylated-DNA--protein-cysteine methyltransferase (EC 2.1.1.63)): 6 of 6 genomes (ABC3154, BSU01820, BC3741, BLi02837, Pjdr2_5364, RBAM_037960)
- alkA (DNA-3-methyladenine glycosylase II (EC 3.2.2.21)): 4 of 6 genomes (ABC3152, BSU01800, BC3742, Pjdr2_5362)
- exoA (Exodeoxyribonuclease III (EC 3.1.11.2)): 2 of 6 genomes (BC3739, RBAM_037950)
- Pjdr2_5361 (Short-chain dehydrogenase/reductase): 1 of 6 genomes (Pjdr2_5361)

Regulog: AdaA - Bacillales
Biological process: DNA alkylation response
Regulator family: AraC
